Organism: Bos taurus
Type: enzyme
General function: Involved in nucleic acid binding

Associated metabolites:
trans-Aconitic acid

Protein: Polymerase (DNA-directed), delta interacting protein 3 (gene POLDIP3, UniProt A7YW33, BMDBP00560)